Relations of Homo sapiens TSPYL4 in Comparative Toxicogenomics Database, through Pathway Commons

TSPYL4 is affected by N(alpha)-methyl-L-tryptophan [PMID 31054353]; acrylamide [PMID 32763439]; all-trans-retinoic acid [PMID 15498508]; benzo[a]pyrene [PMID 27901495]; cadmium atom [PMID 24376830]; cisplatin [PMID 27594783]; cyclosporin A [PMID 20106945, 25562108]; leflunomide [PMID 24136188, 28988120]; nickel dichloride [PMID 17312168]; phenobarbital [PMID 19159669]; quercetin [PMID 21632981]; rotenone [PMID 29955902]; sodium arsenite [PMID 28589171, 29319823]; tamibarotene [PMID 15498508]; tris(2-butoxyethyl) phosphate [PMID 29024780]; urethane [PMID 28818685]; valproic acid [PMID 20546886, 21427059, 29154799].